Possible Homo sapiens genes, matched automatically to the figure's text: UQCRC1, PCSK9, NLRP3, IL1B, GSDMD

Caption: Schematic diagram of the regulatory effects of PCSK9 on endothelial cell pyroptosis by increasing ROS production via the inhibition of UQCRC1. PCSK9 leads to mitochondrial dysfunction through the inhibition of the subunit UQCRC1, and this promotes the production of ROS. ROS improves the action of NLRP3, which recruits caspase-1 and promotes inflammatory cytokine maturation and cellular pore formation. PCSK9, proprotein convertase subtilisin/kexin type 9; UQCRC1, ubiquinol-cytochrome c reductase core protein 1; ROS, reactive oxygen species; NLRP3, NLR family pyrin domain containing 3.
Paper: PCSK9 mediates the oxidative low-density lipoprotein-induced pyroptosis of vascular endothelial cells via the UQCRC1/ROS pathway. Junfa Zeng, et al. Int J Mol Med. 2021 Apr;47(4):53. PMC7895513, F7
Pathway figure: Regulatory effects of PCSK9 on endothelial cell pyroptosis by increasing ROS production via the inhibition of UQCRC1
